Cold shock-like protein CspI (cspI, b1552, UniProt P0A986)

Organism: Escherichia coli K-12 MG1655
General function: transcription, DNA-templated

Gene Ontology
Function: cytoplasm; DNA binding; regulation of transcription, DNA-templated; response to cold; transcription, DNA-templated